Causal activity model. Organism: Saccharomyces cerevisiae S288C.

1. activity of BOP3 [mutant phenotype: PMID 15796894]
   is causally upstream of or within cellular response to methylmercury [mutant phenotype: PMID 15796894]

Gene products: BOP3

Model: enabled by BOP3 Scer